OptFlux repository model iLB1027: Nitrogen metabolism
Organism: an organism that the file does not name
6 reactions and 7 genes.
The model file names no subsystems; reactions are grouped by the subsystem or pathway that their identifiers have in BiGG, VMH, KEGG or MetaCyc, so a group may be only a fragment of its pathway.

reaction | equation | compartment | EC | gene rule | PMID
NITR_c: Nitrate reductase (NADH) | H+ + NADH + Nitrate -> NAD+ + Nitrite + H2O | cytoplasm | 1.7.1.1, 1.7.1.2 | G_311070 | -
CPS_c: Carbamoyl phosphate synthase (glutamine) | 2 ATP + Bicarbonate + L-Glutamine + H2O -> 2 ADP + 2 H+ + Carbamoyl phosphate + Phosphate + L-Glutamate | cytoplasm | 6.3.4.16 | G_300931 | -
FORA_c: Formamidase | Formamide + H2O -> Formate + NH4+ | cytoplasm | 3.5.1.49 | G_310121 or G_310005 | -
CYNTL_m: Cyanate lyase, mitochondria | Cyanate + Bicarbonate + 3 H+ -> NH4+ + 2 CO2 | mitochondrion | - | G_310840 | -
NTRIR_h: Nitrite reductase (NADPH), chloroplast | 5 H+ + Nitrite + 3 NADPH -> NH4+ + 2 H2O + 3 NADP+ | chloroplast | - | G_310326 | -
UREASE_m: Urease, mitochondria | H2O + Urea + 2 H+ -> 2 NH4+ + CO2 | mitochondrion | - | G_306774 | -